17-Hydroxy-3-oxo-19-nor-5alpha,17alpha-pregnane-21-carboxylic acid, gamma-lactone
KEGG compound C14881

[Properties]
* Formula: C21H30O3
* Exact mass: 330.2195
* Mol weight: 330.4611

[Cross-references]
* PubChem: 17395879
* ChEBI: 79408
* NIKKAJI: J2.789.721E
